Organism: Homo sapiens
Category: Metabolite Pathway / Metabolic

## Compounds and other labels in the diagram
Amino acids; Protein

Pathway: Human varicella-zoster immune globulin Drug Metabolism (SMP0128940)